Organism: Mus musculus
Source: miRTarBase
Content: experimentally tested microRNA to target interactions; genes are those of the organism named

Repressed targets with strong evidence (1):
- Sp7 (Sp7 transcription factor 7): ChIP-seq, EMSA, Luciferase reporter assay (site CCTGCTCTGTTCCAAGCGCTTTA, CCTGCTCTGTTCCAACCGCAATA); PMID 22467200

Weak evidence from HITS-CLIP聽, PMID 24038734 (2):
Fem1a, Piwil2

microRNA: hsa-miR-93-5p
